Reaction: ATP + 5'-Dephospho-DNA = ADP + DNA 5'-phosphate
Not balanced or not checked.
Compounds:
- ATP (MNXM3; chebi:30616), C10H12N5O13P3, charge -4, SMILES NC1=NC=NC2=C1N=CN2[C@@H]1O[C@H](COP(=O)([O-])OP(=O)([O-])OP(=O)([O-])[O-])[C@@H](O)[C@H]1O
- 5'-Dephospho-DNA (MNXM741506; seedM:cpd12086)
- ADP (MNXM40333; chebi:456216), C10H12N5O10P2, charge -3, SMILES NC1=NC=NC2=C1N=CN2[C@@H]1O[C@H](COP(=O)([O-])OP(=O)([O-])[O-])[C@@H](O)[C@H]1O
- DNA 5'-phosphate (MNXM51416; seedM:cpd11703)

The same reaction in each source database:
- ModelSEED: ATP + 5'-Dephospho-DNA = ADP + H+ + DNA 5'-phosphate

Names: ATP:5'-dephosphopolynucleotide 5'-phosphotransferase

Source identifiers: ModelSEED rxn39428
MetaNetX MNXR182953
